EC 1.8.4.12: peptide-methionine (R)-S-oxide reductase (BRENDA) (part 7 of 7)

Protein in Sus scrofa: studied in [Moskovitz 2005a]
Natural substrates and products in Sus scrofa: L-methionine (R)-sulfoxide + thioredoxin -> L-methionine + thioredoxin disulfide + H2O (MsrB is specific for the R-form) [Moskovitz 2005a]; recycling of free methionine, enzyme reverses the oxidative damage at methionine protein residues oxidized to methionine sulfoxide being a major cause of aging and age-related diseases, Msr can regulate protein function, be involved in signal transduction, and prevent accumulation of faulty proteins, MsrB has several different physiological repair and regulatory functions, overview [Moskovitz 2005a]
Cofactors in Sus scrofa: thioredoxin [Moskovitz 2005a]
Inhibitors (-) in Sus scrofa: selenium-adequate diet retains MsrB mRNA and protein expression at basal levels [Moskovitz 2005a]
Names used in Sus scrofa: methionine sulfoxide reductase [Moskovitz 2005a]; MsrB [Moskovitz 2005a]

Protein in Aspergillus nidulans: studied in [Soriani 2009]
Substrates and products in Aspergillus nidulans: L-methionine (R)-sulfoxide + thioredoxin -> L-methionine + thioredoxin disulfide + H2O (MsrB is specific for the R-form of L-methionine sulfoxide) [Soriani 2009]
Cofactors in Aspergillus nidulans: thioredoxin [Soriani 2009]
Function in Aspergillus nidulans: physiological function (both single and double inactivation mutants are viable, but more sensitive to oxidative stress agents as hydrogen peroxide, paraquat, and ultraviolet light. These strains also accumulate more carbonylated proteins when exposed to hydrogen peroxide indicating that MsrB is an active player in the protection of the cellular proteins from oxidative stress damage) [Soriani 2009]
Names used in Aspergillus nidulans: methionine sulfoxide reductase B [Soriani 2009]; MsrB [Soriani 2009]

Protein in Enterococcus faecalis: studied in [Zhao 2010]
Natural substrates and products in Enterococcus faecalis: L-methionine (R)-sulfoxide + thioredoxin -> L-methionine + thioredoxin disulfide + H2O [Zhao 2010]
Function in Enterococcus faecalis: malfunction (deficiency in MsrB enzyme reduces the level of Enterococcus faecalis virulence in a systemic and urinary tract infection model) [Zhao 2010]; physiological function (MsrB is important for the oxidative stress response, macrophage survival, and persistent infection with Enterococcus faecalis) [Zhao 2010]
Names used in Enterococcus faecalis: methionine sulfoxide reductase B [Zhao 2010]; MsrB [Zhao 2010]

Protein in Euplotes nobilii: A0A1Q1NIA4, A0A1Q1NIA7, A0A1Q1NIG3, msrB (K9ZU05) (A0A1Q1NIA4: isoform MsrB4; A0A1Q1NIA7: isoform MsrB3; A0A1Q1NIG3: isoform MsrB2; msrB (K9ZU05): isoform MsrB) [Ricci 2017]
Expression in Euplotes nobilii: enzyme is constitutively expressed [Ricci 2017]
Localisation in Euplotes nobilii: cytoplasm (sequence lacks any signal-peptide motif necessary for the protein transport across membranes) [Ricci 2017]; endoplasmic reticulum (sequence contains a a putative transmembrane domain and an ER-specific retention signal) [Ricci 2017]; mitochondrion (sequence contains a mitochondrial signal sequence) [Ricci 2017]; nucleus (sequence forms a monopartite nuclear localization signal) [Ricci 2017]

Protein in Trypanosoma cruzi Dm28c: V5BL87 [Arias 2020]
Substrates and products in Trypanosoma cruzi Dm28c: L-methionine-(R)-S-oxide + tryparedoxin I -> L-methionine + tryparedoxin I disulfide + H2O [Arias 2020]; no activity with glutathione [Arias 2020]; N-acetyl-L-methionine-(R)-S-oxide + thioredoxin -> N-acetyl-L-methionine + thioredoxin disulfide + H2O [Arias 2020]; N-acetyl-L-methionine-(R)-S-oxide + tryparedoxin I -> N-acetyl-L-methionine + tryparedoxin I disulfide + H2O [Arias 2020]; trypanothione disulfide + NADPH + H+ -> trypanothione + NADP+ [Arias 2020]

Protein in Caulobacter vibrioides / Pseudomonas aeruginosa / Synechococcus elongatus: enzyme belongs to the metal-containing MsrB group I [Kauffmann 2005]
Reaction and mechanism in Caulobacter vibrioides / Pseudomonas aeruginosa / Synechococcus elongatus: L-methionine (R)-sulfoxide + thioredoxin = L-methionine + thioredoxin disulfide + H2O (mechanism, active site structure, conserved catalytic Cys residues, situated in the C-terminal end, are essential for activity, Cys residue recycling, overview) [Kauffmann 2005]
Metals and ions in Caulobacter vibrioides / Pseudomonas aeruginosa / Synechococcus elongatus: Zn2+ (enzyme belongs to the metal-containing MsrB group I, metal binding by 2 CXXC-motifs, role in catalysis) [Kauffmann 2005]
Names used in Caulobacter vibrioides / Pseudomonas aeruginosa / Synechococcus elongatus: MsrB [Kauffmann 2005]; peptide methionine sulfoxide reductase type B [Kauffmann 2005]

Protein in Schizosaccharomyces pombe: msrB (J9USB3) [Jo 2014, Lim 2014]
Function in Schizosaccharomyces pombe: physiological function (in the presence of 0.1 mM L-methionine-(R,S)-sulfoxide, Mxr2 overexpressing cells grow normally while the growth of control cells is almost arrested. Overexpressing cells exhibit enhanced growth in presence of hydrogen peroxide, superoxide radical-generating menadione, sodium nitroprusside, and cadmium, when compared with the control cells. They show better growth at 37°C and contain less reactive oxygen species and higher total glutathione levels than the control cells) [Jo 2014]; physiological function (MsrB-overexpressing cell exhibit better growth in presence of cadmium chloride than controls. Both groups contain enhanced reactive oxygen and nitric oxide levels in the presence of Cd, levels are significantly lower in the overexpressing cells. Overexpressing cells possess higher total glutathione levels and a greater reduced/oxidized glutathione ratio than controls) [Lim 2014]
Names used in Schizosaccharomyces pombe: MsrB [Jo 2014]; Mxr2 [Jo 2014]

Protein in Musa acuminata: studied in [Xiao 2021]
Function in Musa acuminata: physiological function (methionine sulfoxide reductase B can regulate the redox state and activity of ascorbate peroxidase, a key antioxidant enzyme that is involved in diverse developmental and physiological process and stress responses by scavenging H2O2 in plants) [Xiao 2021]
Source tissue in Musa acuminata: fruit [Xiao 2021]
Names used in Musa acuminata: methionine sulfoxide reductase B [Xiao 2021]; MsrB2 [Xiao 2021]

Protein in Saccharomyces cerevisiae BY4741: enzyme MsrB [Koc 2004]
Natural substrates and products in Saccharomyces cerevisiae BY4741: L-methionine (R)-sulfoxide + thioredoxin -> L-methionine + thioredoxin disulfide + H2O (MsrB specifically reduces the R-form of methionine sulfoxide) [Koc 2004]; the enzyme is essential in protection of the cells against oxidative damage by reactive oxygen species, yeast cell life span analysis of wild-type and mutant cells, the latter either overexpress or lack enzyme activity, overview [Koc 2004]
Substrates and products in Saccharomyces cerevisiae BY4741: dabsyl-L-methionine (R)-sulfoxide + thioredoxin -> dabsyl-L-methionine + thioredoxin disulfide + H2O (MsrB specifically reduces the R-form of methionine sulfoxide) [Koc 2004]

Protein in Neisseria gonorrhoeae MS11: variant VD300, bifunctional enzyme MsrA/B, gene pilB [Skaar 2002]
Natural substrates and products in Neisseria gonorrhoeae MS11: PilB affects the survival of the organism to reactive oxygen species, PilB is not involved in piliation, pilin production, or adherence [Skaar 2002]
Substrates and products in Neisseria gonorrhoeae MS11: the bifunctional enzyme catalyzes both reactions of MsrB or PilB, EC 1.8.4.12, and of MsrA or PilA, EC 1.8.4.11, the catalytic sites for the two different activities are localized separatly on the enzyme molecule, overview [Skaar 2002]; N-acetyl-L-methionine-(R)-S-oxide + thioredoxin -> N-acetyl-L-methionine + thioredoxin disulfide + H2O [Skaar 2002]

Protein in Clostridium sp.: studied in [Lee 2008]
Metals and ions in Clostridium sp.: selenium (the selenocysteine-containing Clostridium MsrB form exhibits 100fold higher activity than its Cys-containing form, revealing that selenocysteine provides the catalytic advantage of higher activity. A resolving Cys is required for the thioredoxin-dependent recycling process of the selenocysteine-containing form. Thus, thioredoxin can reduce the selenylsulfide bond, but its Trx-dependent recycling process is much less efficient compared to that for the disulfide bond in the Cys-containing form, demonstrating an obvious catalytic disadvantage) [Lee 2008]
Cloning in Clostridium sp.: expression of the wild-type and mutant forms of MsrB in Escherichia coli [Lee 2008]
Names used in Clostridium sp.: MsrB [Lee 2008]

Protein in Campylobacter jejuni: studied in [Atack 2008]
Natural substrates and products in Campylobacter jejuni: MsrA and MsrB significantly contribute to the protection of Campylobacter jejuni against oxidative and nitrosative stress [Atack 2008]
Cloning in Campylobacter jejuni: expression His-tagged MsrB in Escherichia coli [Atack 2008]
Names used in Campylobacter jejuni: MsrB [Atack 2008]

Protein in Leptospira interrogans Fiocruz L1-130: msrB (Q72NN2) (serovar Copenhageni) [Sasoni 2021]
Substrates and products in Leptospira interrogans Fiocruz L1-130: L-methionine-(R)-S-oxide + glutaredoxin -> L-methionine + glutaredoxin disulfide + H2O (glutaredoxin from Homo sapiens) [Sasoni 2021]; L-methionine-(R)-S-oxide + thioredoxin -> L-methionine + thioredoxin disulfide + H2O (thioredoxin from Leptospira interrogans) [Sasoni 2021]; N-acetyl-L-methionine-(R)-S-oxide + glutaredoxin -> N-acetyl-L-methionine + glutaredoxin disulfide + H2O (glutaredoxin from Homo sapiens) [Sasoni 2021]

Protein in Yarrowia lipolytica: A0A1D8N9R8, YALI0_C05533g (Q6CCY5) [Hage 2021]
Function in Yarrowia lipolytica: survey of msr genes in almost 700 genomes across the fungal kingdom. Most fungi possess one gene coding for each type of methionine sulfoxide reductase: MsrA, MsrB, and fRMsr. Several fungi living in anaerobic environments or as obligate intracellular parasites are devoid of msr genes [Hage 2021]
Names used in Yarrowia lipolytica: MsrA [Hage 2021]; MsrB [Hage 2021]

Protein in Limosilactobacillus reuteri 100-23: in murine gut [Walter 2005]
Natural substrates and products in Limosilactobacillus reuteri 100-23: L-methionine (R)-sulfoxide + thioredoxin -> L-methionine + thioredoxin disulfide + H2O (protein-bound methionine residues) [Walter 2005]; the enzyme contributes to the ecological performance of Lactobacillus reuteri in gastrointestinal ecosystems together with the high-molecular-mass surface protein Lsp, enzyme expression is induced in vivo [Walter 2005]

Protein in Shewanella oneidensis: studied in [Chen 2007]
Substrates and products in Shewanella oneidensis: calmodulin-L-methionine (R)-S-oxide + thioredoxin -> calmodulin-L-methionine + thioredoxin disulfide + H2O (MsrBA is able to completely reduce (i.e., repair) MetSO in the calcium regulatory protein calmodulin. The efficient repair is the coordinate activity of the two catalytic domains in the MsrBA fusion protein, which results in a 1 order of magnitude rate enhancement in comparison to those of the individual MsrA or MsrB enzyme alone) [Chen 2007]
Names used in Shewanella oneidensis: MsrBA (bifunctional methionine sulfoxide reductase (EC 1.8.4.11/EC 1.8.4.12)) [Chen 2007]

Protein in Absidia repens: A0A1X2IF91 [Hage 2021]
Function in Absidia repens: survey of msr genes in almost 700 genomes across the fungal kingdom. Most fungi possess one gene coding for each type of methionine sulfoxide reductase: MsrA, MsrB, and fRMsr. Several fungi living in anaerobic environments or as obligate intracellular parasites are devoid of msr genes [Hage 2021]
Names used in Absidia repens: MsrB [Hage 2021]

Protein in Coniochaeta sp. / Coprinellus micaceus / Crucibulum laeve / Dendrothele bispora / Gonapodya prolifera / Hortaea werneckii / Ramaria rubella / Rhizopus microsporus var. chinensis / Smittium culicis / Smittium mucronatum / Tulasnella calospora: studied in [Hage 2021]
Function in Coniochaeta sp. / Coprinellus micaceus / Crucibulum laeve / Dendrothele bispora / Gonapodya prolifera / Hortaea werneckii / Ramaria rubella / Rhizopus microsporus var. chinensis / Smittium culicis / Smittium mucronatum / Tulasnella calospora: survey of msr genes in almost 700 genomes across the fungal kingdom. Most fungi possess one gene coding for each type of methionine sulfoxide reductase: MsrA, MsrB, and fRMsr. Several fungi living in anaerobic environments or as obligate intracellular parasites are devoid of msr genes [Hage 2021]
Names used in Coniochaeta sp. / Coprinellus micaceus / Crucibulum laeve / Dendrothele bispora / Gonapodya prolifera / Hortaea werneckii / Ramaria rubella / Rhizopus microsporus var. chinensis / Smittium culicis / Smittium mucronatum / Tulasnella calospora: MsrB [Hage 2021]

Protein in Pichia kudriavzevii: C5L36_0A01060 (A0A2U9QWX2) [Hage 2021]
Function in Pichia kudriavzevii: survey of msr genes in almost 700 genomes across the fungal kingdom. Most fungi possess one gene coding for each type of methionine sulfoxide reductase: MsrA, MsrB, and fRMsr. Several fungi living in anaerobic environments or as obligate intracellular parasites are devoid of msr genes [Hage 2021]
Names used in Pichia kudriavzevii: MsrB [Hage 2021]

Protein in Rhizopus microsporus: A0A1X0RU86 [Hage 2021]
Function in Rhizopus microsporus: survey of msr genes in almost 700 genomes across the fungal kingdom. Most fungi possess one gene coding for each type of methionine sulfoxide reductase: MsrA, MsrB, and fRMsr. Several fungi living in anaerobic environments or as obligate intracellular parasites are devoid of msr genes [Hage 2021]
Names used in Rhizopus microsporus: MsrB [Hage 2021]

Protein in Haloarcula marismortui: ATCC 43049 [Zhang 2008]
Names used in Haloarcula marismortui: MsrB [Zhang 2008]

Protein in Halobacterium salinarum / Methanosarcina acetivorans / Methanosarcina barkeri / Methanosarcina mazei: studied in [Zhang 2008]
Names used in Halobacterium salinarum / Methanosarcina acetivorans / Methanosarcina barkeri / Methanosarcina mazei: MsrB [Zhang 2008]

Protein in Methanococcoides burtonii: DSM 6242 [Zhang 2008]
Names used in Methanococcoides burtonii: MsrB [Zhang 2008]

Protein in Methanothermobacter thermautotrophicus: msrB (O26807) (strain delta H) [Zhang 2008]
Names used in Methanothermobacter thermautotrophicus: MsrB [Zhang 2008]

Protein in Natronomonas pharaonis: DSM 2160 [Zhang 2008]
Names used in Natronomonas pharaonis: MsrB [Zhang 2008]

Protein in Campylobacter jejuni NCTC 11168: studied in [Atack 2008]
Natural substrates and products in Campylobacter jejuni NCTC 11168: MsrA and MsrB significantly contribute to the protection of Campylobacter jejuni against oxidative and nitrosative stress [Atack 2008]

Protein in Enterococcus faecalis JH2-2: studied in [Zhao 2010]
Natural substrates and products in Enterococcus faecalis JH2-2: L-methionine (R)-sulfoxide + thioredoxin -> L-methionine + thioredoxin disulfide + H2O [Zhao 2010]

Protein in Treponema denticola ATCC 35405: msrA (Q73PT7) (bifunctional methionine sulfoxide reductase AB, cf. EC 1.8.1.11) [Han 2016]
Substrates and products in Treponema denticola ATCC 35405: dabsyl-L-methionine (R)-S-oxide + dithiothreitol -> dabsyl-L-methionine + dithiothreitol disulfide + H2O [Han 2016]

Protein in Francisella tularensis subsp. holarctica: A0A0B3VNT0 [Saha 2017]
Function in Francisella tularensis subsp. holarctica: physiological function (an mMrB mutant exhibits decreased in vitro growth, exogenous oxidative stress resistance and intracellular growth in macrophages. A double mutant lacking both MsrA, EC 1.8.1.11, and MsrB exhibits the same characteristics as the MsrB mutant. The bacterial count of the MsrB mutant is significantly lower than that of the wild-type strain in the liver and spleen of mice) [Saha 2017]

Protein in Helicobacter pylori ATCC 700392: msrAB (O25011) [Kim 2021]
Substrates and products in Helicobacter pylori ATCC 700392: dabsyl-L-methionine (R)-sulfoxide + dithiothreitol -> dabsyl-L-methionine + dithiothreitol disulfide + H2O [Kim 2021]

Protein in no activity in Aquifex aeolicus / no activity in Thermotoga maritima: studied in [Ezraty 2005]

Protein in Halobacterium salinarum NRC 1 / Methanosarcina barkeri Fusaro / DSM 804 / no activity in Aeropyrum pernix K1 / no activity in Archaeoglobus fulgidus DSM 4304 / no activity in Clostridium tetani / no activity in Clostridium tetani E88 / no activity in Ferroplasma acidarmanus / no activity in Methanococcus maripaludis / no activity in Methanococcus maripaludis S2 / no activity in Methanopyrus kandleri / no activity in Methanopyrus kandleri AV19 / no activity in Pyrobaculum aerophilum / no activity in Pyrobaculum aerophilum IM2 / no activity in Pyrococcus abyssi / no activity in Pyrococcus abyssi GE5 / no activity in Pyrococcus horikoshii / no activity in Pyrococcus horikoshii OT3 / no activity in Sulfolobus solfataricus / no activity in Sulfolobus solfataricus P2 / no activity in Sulfolobus tokodaii / no activity in Sulfolobus tokodaii 7 / no activity in Thermococcus kodakarensis / no activity in Thermococcus kodakarensis KOD1 / no activity in Thermoplasma volcanium / no activity in Thermoplasma volcanium GSS1: studied in [Zhang 2008]

Protein in no activity in Bifidobacterium longum / no activity in Bifidobacterium longum NCC2705: NCC2705 [Zhang 2008]

Protein in no activity in Methanocaldococcus jannaschii: DSM 2661 [Zhang 2008]

Protein in no activity in Nanoarchaeum equitans / no activity in Nanoarchaeum equitans Kin4-M: Kin4-M [Zhang 2008]

Protein in no activity in Picrophilus torridus: strain DSM 9790 [Zhang 2008]

Protein in no activity in Pyrococcus furiosus: strain DSM 3638 [Zhang 2008]

Protein in no activity in Sulfolobus acidocaldarius: DSM 639 [Zhang 2008]

Protein in no activity in Thermoplasma acidophilum: DSM 1728 [Zhang 2008]

Protein in Euplotes nobilii 4Pyrm4: A0A1Q1NIA4, A0A1Q1NIA7, A0A1Q1NIG3, msrB (K9ZU05) (A0A1Q1NIA4: isoform MsrB4; A0A1Q1NIA7: isoform MsrB3; A0A1Q1NIG3: isoform MsrB2; msrB (K9ZU05): isoform MsrB) [Ricci 2017]

Protein in Absidia repens NRRL 1336: A0A1X2IF91 [Hage 2021]

Protein in Coprinellus micaceus FP101781 v2.0 / Crucibulum laeve CBS 166.37 v1.0 / Dendrothele bispora CBS 962.96 v1.0 / Hortaea werneckii EXF-2000 M0 v1.0 / Ramaria rubella UT-36052-T v1.0 / Rhizopus microsporus var. chinensis CCTCC M201021 / Smittium culicis GSMNP / Smittium mucronatum ALG-7-W6 / Tulasnella calospora AL13/4D v1.0 / Yarrowia lipolytica FKP355 v1.0 / Yarrowia lipolytica PO1f v1.0 / Yarrowia lipolytica YB419 v1.0 / Yarrowia lipolytica YB420 v1.0 / Yarrowia lipolytica YB566 v1.0 / Yarrowia lipolytica YB567 v1.0 / Yarrowia lipolytica YlCW001 v1.0: studied in [Hage 2021]

Protein in Pichia kudriavzevii CBS573: C5L36_0A01060 (A0A2U9QWX2) [Hage 2021]

Protein in Rhizopus microsporus ATCC 11559: A0A1X0RU86 [Hage 2021]

Protein in Yarrowia lipolytica CLIB 122: YALI0_C05533g (Q6CCY5) [Hage 2021]

Protein in Yarrowia lipolytica CLIB 89 (W29): A0A1D8N9R8 [Hage 2021]

References:
[Walter 2005] Walter, J.; Chagnaud, P.; Tannock, G.W.; Loach, D.M.; Dal Bello, F.; Jenkinson, H.F.; Hammes, W.P.; Hertel, C. A high-molecular-mass surface protein (Lsp) and methionine sulfoxide reductase B (MsrB) contribute to the ecological performance of Lactobacillus reuteri in the murine gut (2005), Appl. Environ. Microbiol., 71, 979-986.
[Moskovitz 2005a] Moskovitz, J. Methionine sulfoxide reductases: ubiquitous enzymes involved in antioxidant defense, protein regulation, and prevention of aging-associated diseases (2005), Biochim. Biophys. Acta, 1703, 213-219.
[Ezraty 2005] Ezraty, B.; Aussel, L.; Barras, F. Methionine sulfoxide reductases in prokaryotes (2005), Biochim. Biophys. Acta, 1703, 221-229.
[Kauffmann 2005] Kauffmann, B.; Aubry, A.; Favier, F. The three-dimensional structures of peptide methionine sulfoxide reductases: current knowledge and open questions (2005), Biochim. Biophys. Acta, 1703, 249-260.
[Koc 2004] Koc, A.; Gasch, A.P.; Rutherford, J.C.; Kim, H.Y.; Gladyshev, V.N. Methionine sulfoxide reductase regulation of yeast lifespan reveals reactive oxygen species-dependent and -independent components of aging (2004), Proc. Natl. Acad. Sci. USA, 101, 7999-8004.
[Skaar 2002] Skaar, E.P.; Tobiason, D.M.; Quick, J.; Judd, R.C.; Weissbach, H.; Etienne, F.; Brot, N.; Seifert, H.S. The outer membrane localization of the Neisseria gonorrhoeae MsrA/B is involved in survival against reactive oxygen species (2002), Proc. Natl. Acad. Sci. USA, 99, 10108-10113.
[Lee 2008] Lee, T.H.; Kim, H.Y. An anaerobic bacterial MsrB model reveals catalytic mechanisms, advantages, and disadvantages provided by selenocysteine and cysteine in reduction of methionine-R-sulfoxide (2008), Arch. Biochem. Biophys., 478, 175-180.
[Chen 2007] Chen, B.; Markillie, L.M.; Xiong, Y.; Mayer, M.U.; Squier, T.C. Increased catalytic efficiency following gene fusion of bifunctional methionine sulfoxide reductase enzymes from Shewanella oneidensis (2007), Biochemistry, 46, 14153-14161.
[Zhang 2008] Zhang, X.H.; Weissbach, H. Origin and evolution of the protein-repairing enzymes methionine sulphoxide reductases (2008), Biol. Rev. Camb. Philos. Soc., 83, 249-257.
[Atack 2008] Atack, J.M.; Kelly, D.J. Contribution of the stereospecific methionine sulphoxide reductases MsrA and MsrB to oxidative and nitrosative stress resistance in the food-borne pathogen Campylobacter jejuni (2008), Microbiology, 154, 2219-2230.
[Soriani 2009] Soriani, F.M.; Kress, M.R.; Fagundes de Gouvea, P.; Malavazi, I.; Savoldi, M.; Gallmetzer, A.; Strauss, J.; Goldman, M.H.; Goldman, G.H. Functional characterization of the Aspergillus nidulans methionine sulfoxide reductases (msrA and msrB) (2009), Fungal Genet. Biol., 46, 410-417.
[Zhao 2010] Zhao, C.; Hartke, A.; La Sorda, M.; Posteraro, B.; Laplace, J.M.; Auffray, Y.; Sanguinetti, M. Role of methionine sulfoxide reductases A and B of Enterococcus faecalis in oxidative stress and virulence (2010), Infect. Immun., 78, 3889-3897.
[Han 2016] Han, A.R.; Kim, M.J.; Kwak, G.H.; Son, J.; Hwang, K.Y.; Kim, H.Y. Essential role of the linker region in the higher catalytic efficiency of a bifunctional MsrA-MsrB fusion protein (2016), Biochemistry, 55, 5117-5127 .
[Ricci 2017] Ricci, F.; Lauro, F.; Grzymski, J.; Read, R.; Bakiu, R.; Santovito, G.; Luporini, P.; Vallesi, A. The anti-oxidant defense system of the marine polar ciliate Euplotes nobilii Characterization of the MsrB gene family (2017), Biology, 6, E4 .
[Saha 2017] Saha, S.; Hashino, M.; Suzuki, J.; Uda, A.; Watanabe, K.; Shimizu, T.; Watarai, M. Contribution of methionine sulfoxide reductase B (MsrB) to Francisella tularensis infection in mice (2017), FEMS Microbiol. Lett., 364, fnw260.
[Jo 2014] Jo, H.; Cho, Y.W.; Ji, S.Y.; Kang, G.Y.; Lim, C.J. Protective roles of methionine-R-sulfoxide reductase against stresses in Schizosaccharomyces pombe (2014), J. Basic Microbiol., 54, 72-80 .
[Lim 2014] Lim, C.J.; Jo, H.; Kim, K. A protective role of methionine-R-sulfoxide reductase against cadmium in Schizosaccharomyces pombe (2014), J. Microbiol., 52, 976-981 .
[Xiao 2021] Xiao, L.; Jiang, G.; Yan, H.; Lai, H.; Su, X.; Jiang, Y.; Duan, X. Methionine sulfoxide reductase B regulates the activity of ascorbate peroxidase of banana fruit (2021), Antioxidants (Basel), 10, 310 .
[Kim 2021] Kim, S.; Lee, K.; Park, S.H.; Kwak, G.H.; Kim, M.S.; Kim, H.Y.; Hwang, K.Y. Structural insights into a bifunctional peptide methionine sulfoxide reductase MsrA/B fusion protein from Helicobacter pylori (2021), Antioxidants (Basel), 10, 389 .
[Sasoni 2021] Sasoni, N.; Hartman, M.; Guerrero, S.; Iglesias, A.; Arias, D. Functional characterization of methionine sulfoxide reductases from Leptospira interrogans (2021), Biochim. Biophys. Acta Proteins Proteom., 1869, 140575 .
[Arias 2020] Arias, D.G.; Cabeza, M.S.; Echarren, M.L.; Faral-Tello, P.; Iglesias, A.A.; Robello, C.; Guerrero, S.A. On the functionality of a methionine sulfoxide reductase B from Trypanosoma cruzi (2020), Free Radic. Biol. Med., 158, 96-114 .
[Hage 2021] Hage, H.; Rosso, M.N.; Tarrago, L. Distribution of methionine sulfoxide reductases in fungi and conservation of the free-methionine-R-sulfoxide reductase in multicellular eukaryotes (2021), Free Radic. Biol. Med., 169, 187-215 .